Organism: Homo sapiens

Regulation collected from pathway and interaction resources:
- PTPRD (Receptor-type tyrosine-protein phosphatase delta) acts on [this gene product] [Cellinker, KEGG; PMID 32589946]
- PTPRS (Receptor-type tyrosine-protein phosphatase S) acts on [this gene product] [Cellinker; PMID 32589946]
- E2F4 (Transcription factor E2F4) regulates transcription of [this gene product] [HTRIdb; PMID 17531812]

Intercellular roles and location: adhesion, cell adhesion, cell surface, cell surface ligand, intracellular, ligand, plasma membrane, plasma membrane transmembrane, receptor, transmembrane, transmembrane predicted

Target: SLITRK3
Identifier: O94933
Protein name: SLIT and NTRK-like protein 3